1D-myo-inositol 1,3,4,5-tetrakisphosphate(8-) (Homo sapiens): relations recorded in HumanCyc
Pathway Commons derived these pairs by rule from the database's reactions. Any PMIDs belong to those reactions, and may not test the pair.

1D-myo-inositol 1,3,4,5-tetrakisphosphate(8-) is produced from myo-inositol 1,3,4,6-tetrakisphosphate(8-).